A biochemical reaction

## Equation
Delphinidin 3-O-(6''-O-malonyl)-beta-glucoside-3'-O-beta-glucoside + UDP-glucose <=> Ternatin C5 + UDP

## Compounds
- UDP (C00015, C9H14N2O12P2)
- UDP-glucose (C00029, C15H24N2O17P2)
- Ternatin C5 (C16303, C36H43O25)
- Delphinidin 3-O-(6''-O-malonyl)-beta-glucoside-3'-O-beta-glucoside (C16304, C30H33O20)

## Substrate-product pairs
- UDP / UDP-glucose (RC00005)
- Ternatin C5 / Delphinidin 3-O-(6''-O-malonyl)-beta-glucoside-3'-O-beta-glucoside (RC00171)

## Pathways
- Anthocyanin biosynthesis (map00942)

This reaction is UDP-glucose:delphinidin 3-O-(6''-O-malonyl)-beta-D-glucoside-3'-O-beta-D-glucoside 5'-O-glucosyltransferase.
KEGG reaction R07914

## Enzymes
- delphinidin 3',5'-O-glucosyltransferase (EC 2.4.1.249)

## Cross-references
- RHEA: 26505
